EDEM3
Organism: Homo sapiens
Identifier: Q9BZQ6
Protein name: ER degradation-enhancing alpha-mannosidase-like protein 3

Regulation collected from pathway and interaction resources:
1. FOXP3 (Forkhead box protein P3) regulates transcription of EDEM3 [HTRIdb; PMID 20554955]
2. STAT6 (Signal transducer and activator of transcription 6) regulates transcription of EDEM3 [PAZAR; PMID 21828071]

Intercellular roles and location: intracellular, transmembrane